Curated chemical-gene interactions, Comparative Toxicogenomics Database
Organism: Homo sapiens

The compound results in decreased activity of protein:
- BCHE (PMID 33592259)

Compound: phoratoxon (MeSH C037327)
